SNORD52 (Homo sapiens): relations recorded in Comparative Toxicogenomics Database

SNORD52 is affected by Enterolactone [PMID 19167446]; Lactic Acid [PMID 30851411]; alpha phellandrene [PMID 25075043]; bisphenol A [PMID 24586524, 29275510]; coumestrol [PMID 19167446].